Data on one enzyme class from the literature (BRENDA) (part 3 of 6)
Natural substrates and products in Schizosaccharomyces pombe: ATP + H2O -> ADP + phosphate (5' to 3' DNA helicase. ATPase/helicase activity of Pfh1p is essential. Maintenance of telomeric DNA is not the sole essential function of Pfh1p. Although mutant spores depleted for Pfh1p proceed through S phase, they arrest with a terminal cellular phenotype consistent with a postinitiation defect in DNA replication. Telomeric DNA is modestly shortened in the absence of Pfh1p) [Zhou 2002]; ATP + H2O -> ADP + phosphate [Sabouri 2015, Wallgren 2016]
Substrates and products in Schizosaccharomyces pombe: ATP + H2O -> ADP + phosphate (the enzyme translocates in a 5'-to-3' direction with respect to the substrate strand to which it is bound. The enzyme favours adenosine nucleotides (ATP and dATP) as its energy source, but utilizes to limited extents GTP, CTP, dGTP and dCTP. ATP and dATP support unwinding activity with equal efficiency. GTP, dGTP, CTP, dCTP support unwinding activity to limited extents (5-12% of that with ATP at 1.5 mM). The ATPase activity of DNA helicase II increases proportionally with increasing lengths of single-stranded DNA cofactor. In the presence of circular DNA, ATP hydrolysis continues to increase up to the longest time tested (3 h), whereas it ceases to increase after 5-10 min in the presence of shorter oligonucleotides. The initial rate of ATP hydrolysis during the first 5 min of incubation time is not affected by DNA species used. The enzyme does not dissociate from the single-stranded DNA once it is bound and is therefore highly processive) [Lee 1998]; CTP + H2O -> CDP + phosphate (the enzyme translocates in a 5'-to-3' direction with respect to the substrate strand to which it is bound. The enzyme favours adenosine nucleotides (ATP and dATP) as its energy source, but utilizes to limited extents GTP, CTP, dGTP and dCTP. ATP and dATP support unwinding activity with equal efficiency. GTP, dGTP, CTP, dCTP support unwinding activity to limited extents (5-12% of that with ATP at 1.5 mM). The ATPase activity of DNA helicase II increases proportionally with increasing lengths of single-stranded DNA cofactor. In the presence of circular DNA, ATP hydrolysis continues to increase up to the longest time tested (3 h), whereas it ceases to increase after 5-10 min in the presence of shorter oligonucleotides. The initial rate of ATP hydrolysis during the first 5 min of incubation time is not affected by DNA species used. The enzyme does not dissociate from the single-stranded DNA once it is bound and is therefore highly processive) [Lee 1998]; dATP + H2O -> dADP + phosphate (the enzyme translocates in a 5'-to-3' direction with respect to the substrate strand to which it is bound. The enzyme favours adenosine nucleotides (ATP and dATP) as its energy source, but utilizes to limited extents GTP, CTP, dGTP and dCTP. ATP and dATP support unwinding activity with equal efficiency. GTP, dGTP, CTP, dCTP support unwinding activity to limited extents (5-12% of that with ATP at 1.5 mM). The ATPase activity of DNA helicase II increases proportionally with increasing lengths of single-stranded DNA cofactor. In the presence of circular DNA, ATP hydrolysis continues to increase up to the longest time tested (3 h), whereas it ceases to increase after 5-10 min in the presence of shorter oligonucleotides. The initial rate of ATP hydrolysis during the first 5 min of incubation time is not affected by DNA species used. The enzyme does not dissociate from the single-stranded DNA once it is bound and is therefore highly processive) [Lee 1998]
Substrates and products in Schizosaccharomyces pombe: dCTP + H2O -> dCDP + phosphate (the enzyme translocates in a 5'-to-3' direction with respect to the substrate strand to which it is bound. The enzyme favours adenosine nucleotides (ATP and dATP) as its energy source, but utilizes to limited extents GTP, CTP, dGTP and dCTP. ATP and dATP support unwinding activity with equal efficiency. GTP, dGTP, CTP, dCTP support unwinding activity to limited extents (5-12% of that with ATP at 1.5 mM). The ATPase activity of DNA helicase II increases proportionally with increasing lengths of single-stranded DNA cofactor. In the presence of circular DNA, ATP hydrolysis continues to increase up to the longest time tested (3 h), whereas it ceases to increase after 5-10 min in the presence of shorter oligonucleotides. The initial rate of ATP hydrolysis during the first 5 min of incubation time is not affected by DNA species used. The enzyme does not dissociate from the single-stranded DNA once it is bound and is therefore highly processive) [Lee 1998]; dGTP + H2O -> dGDP + phosphate (the enzyme translocates in a 5'-to-3' direction with respect to the substrate strand to which it is bound. The enzyme favours adenosine nucleotides (ATP and dATP) as its energy source, but utilizes to limited extents GTP, CTP, dGTP and dCTP. ATP and dATP support unwinding activity with equal efficiency. GTP, dGTP, CTP, dCTP support unwinding activity to limited extents (5-12% of that with ATP at 1.5 mM). The ATPase activity of DNA helicase II increases proportionally with increasing lengths of single-stranded DNA cofactor. In the presence of circular DNA, ATP hydrolysis continues to increase up to the longest time tested (3 h), whereas it ceases to increase after 5-10 min in the presence of shorter oligonucleotides. The initial rate of ATP hydrolysis during the first 5 min of incubation time is not affected by DNA species used. The enzyme does not dissociate from the single-stranded DNA once it is bound and is therefore highly processive) [Lee 1998]; GTP + H2O -> GDP + phosphate (the enzyme translocates in a 5'-to-3' direction with respect to the substrate strand to which it is bound. The enzyme favours adenosine nucleotides (ATP and dATP) as its energy source, but utilizes to limited extents GTP, CTP, dGTP and dCTP. ATP and dATP support unwinding activity with equal efficiency. GTP, dGTP, CTP, dCTP support unwinding activity to limited extents (5-12% of that with ATP at 1.5 mM). The ATPase activity of DNA helicase II increases proportionally with increasing lengths of single-stranded DNA cofactor. In the presence of circular DNA, ATP hydrolysis continues to increase up to the longest time tested (3 h), whereas it ceases to increase after 5-10 min in the presence of shorter oligonucleotides. The initial rate of ATP hydrolysis during the first 5 min of incubation time is not affected by DNA species used. The enzyme does not dissociate from the single-stranded DNA once it is bound and is therefore highly processive) [Lee 1998]
Substrates and products in Schizosaccharomyces pombe: non-hydrolysable ATP analogues do not support helicase activity. DNA helicase II lacks any detectable RNA-unwinding activity [Lee 1998]; ATP + H2O -> ADP + phosphate (5' to 3' DNA helicase) [Zhou 2002]; various oligonucleotides and G4 polymorphic DNA structures are used as substrates. G4 structures are stabilized by the presence of cations, such as Na+ and K+, and the stability and the structure formed can differ depending on the cation species, the ionic strength and the sequence of the oligonucleotide. Determination of G4 consensus motifs from Schizosaccharomyces pombe rDNA and telomeric regions, substrate specificity, detailed overview. nPfh1 unwinds Schizosaccharoyces pombe rDNA and telomeric G4 DNA in vitro, and unwinds Phen-DC3-stabilized G4 structures. The ATP hydrolysis for the telomeric oligonucleotide is lower than for the rDNA oligonucleotide [Wallgren 2016]
Cofactors in Schizosaccharomyces pombe: ATP (dependent on) [He 2022]
Metals and ions in Schizosaccharomyces pombe: Mg2+ (the enzyme requires MgCl2 for its activity. It is not active in the presence of MnCl2 or CaCl2 (1 mM)) [Lee 1998]; Mg2+ (required) [Sabouri 2015, Wallgren 2016, He 2022]
Activators (+) in Schizosaccharomyces pombe: synthetic RNA poly(U) does not support ATP hydrolysis at all. Unlike DNA helicase I, DNA helicase II is not stimulated by SpRPA or Escherichia coli SSB at low ATP concentrations [Lee 1998]; poly(dI*C) (weakly supports ATPase activity) [Lee 1998]; Poly(dT) (weakly supports ATPase activity) [Lee 1998]
Inhibitors (-) in Schizosaccharomyces pombe: NaCl (57% inhibition at 0.2 M, 81% inhibition at 0.4 M) [Lee 1998]; presence of G4 structures strongly inhibits the ATPase activity of nPfh1, 5fold inhibition by rDNA G4 oligonucleotide or a single-stranded 57 nt non-G4 oligonucleotide. Phen-DC3-induced G4 structures also inhibit theATP hydrolysis by nPfh1 [Wallgren 2016]
KM in Schizosaccharomyces pombe: 0.65 mM for ATP (pH 7.8, 37°C) [Lee 1998]
Function in Schizosaccharomyces pombe: evolution (Pif1 family helicases are found in the genomes of organisms from all three kingdoms. Most eukaryotes, including Schizosaccharomyces pombe and humans, encode a single Pif1 family helicase, while Saccharomyces cerevisiae encodes two, ScPif1 and ScRrm3) [Sabouri 2015]; malfunction (in the absence of functional Pfh1, unresolved G4 structures cause fork pausing and DNA damage. In the absence of Pfh1, G4 motifs associated with replication fork stalling are more likely to result in double strand breaks. A subset of G4 motifs have high Cdc20 binding indicative of replication fork pausing in Pfh1-depleted cells) [Sabouri 2015]; G-quadruplexes (G4s) are stable non-canonical DNA secondary structures consisting of stacked arrays of four guanines, each held together by Hoogsteen hydrogen bonds. Sequences with the ability to form these structures in vitro, G4 motifs, are found throughout bacterial and eukaryotic genomes. Genomic distribution and evolutionary conservation of G4 motifs in four fission yeast species are determined via genome-wide search for DNA sequences with the potential to form G4 structures, overview. Identification of all sequences that contain four runs of three or more guanine base pairs (bp), G-islands, separated by loop regions of no more than 25 bp (G > or = 3 N1 25)3 G > or = 3. Regions with more than four G-islands separated by < or = 25 bp are counted as a single G4 motif. Excluding repetitive DNA, the Schizosaccharomyces pombe genome contains 446 G4 motifs that match this query pattern with a density of 0.036 G4 motifs/kilobase [Sabouri 2015]; physiological function (Pfh1, the Schizosaccharomyces pombe Pif1 helicase, is essential for maintenance of both the nuclear and mitochondrial genomes. Many G4 motifs in the Schizosaccharomyces pombe genome are associated with Pfh1. Pfh1-associated G4 motifs are located on the transcribed strand of highly transcribed genes significantly more often than expected, suggesting that Pfh1 has a function in replication or transcription at these sites. DNA damage occurs near G4 motifs. Pif1 family helicases unwind G4 structures robustly in vitro and suppress G4-induced DNA damage) [Sabouri 2015]; evolution (hPIF1 belongs to the evolutionarily conserved Pif1 family, which comprises multifunctional helicases with a unique 21 amino acid signature motif. Pfh1 is the sole Sschizosaccharomyces pombe Pif1 member) [Wallgren 2016]; malfunction (presence of G4 structures strongly inhibits the ATPase activity of nPfh1) [Wallgren 2016]
Function in Schizosaccharomyces pombe: metabolism (several human helicases, such as WRN, FANCJ, BLM and PIF1 (hPIF1), are G4-binding helicases that are linked to genetic diseases. For example, the WRN helicase is associated with Werner syndrome, FANCJ with Fanconi anemia and hPIF1 with familial breast cancer) [Wallgren 2016]; physiological function (G-rich telomeric and ribosomal DNA sequences from the fission yeast genome form stable G-quadruplex DNA structures in vitro and are unwound by the Pfh1 DNA helicase, as well as G4 motifs from Schizosaccharoyces pombe rDNA and , that form predominantly inter- and intramolecular G4 structures, respectively. Mutations in the G-tracts of rDNA and telomeric G4 DNA oligonucleotides inhibit the formation of G4 structures) [Wallgren 2016]; physiological function (the helicase facilitates telomere replication and has an replication protein A-dependent role during telomere lengthening. The enzyme is essential for maintenance of both nuclear and mitochondrial DNAs) [McDonald 2014]; malfunction (in the chl1DELTA strains, homologous recombination (HR) and nonhomologous end-joining (NHEJ) are compromised significantly around the cleavage site, and mutation of RNase H further reduces DNA repair efficiency via these two methods, suggesting that Chl1 promotes DNA damage repair (DDR) by hampering the accumulation of DNA:RNA hybrids at DSB sites. Following DSB induction, Chl1 deletion results in a decreased ratio of gene conversion (GC) (62.8%) compared with the wild-type (68.3%). In the absence of RNase H genes, the GC ratio is further reduced in a chl1DELTA background, which suggests that the elevated level of DNA:RNA structures in chl1D mutants suppresses HR efficiency. The plasmid rejoining ratio in the mutant chl1DELTA strain is markedly lower than that in the wild-type, and deletion of both RNase H1 and RNase H201 in the chl1DELTA strain further reduces NHEJ efficiency) [He 2022]; enzyme interaction partner identification by tandem mass spectrometry analysis of purified enzyme-protein complexes, and interaction analysis between Chl1 and Rpc37 in vivo, using generated strains expressing Chl1-Flag and Rpc37-Myc at their native chromosomal loci, followed by immunoprecipitation of Chl1-Flag captured endogenous Rpc37 from cell extracts and yeast two-hybrid (Y2H) analysis. Chl1 interacts with the subunit Rpc37 of RNA Pol III. Chl1 does not interact with Mcl1 or Eso1 [He 2022]; physiological function (helicase Chl1 inhibits DNA:RNA hybrid accumulation at HO-induced double-strand DNA breaks (DSBs) in Schizosaccharomyces pombe, determined by immunoaffinity analysis. Chl1 promotes DNA damage repair (DDR) by hampering the accumulation of DNA:RNA hybrids at DSB sites. DNA:RNA hybrids reduce HR efficiency by suppressing Rad52 enrichment around HO cleavage sites. Chl1 physically interacts with Rpc37, an RNA Pol III-specific subunit that recruits Chl1 to DSB sites, suggesting a role for Rpc5, which participates in DDR through interaction with Chl1. Chl1 is an essential factor in DDR. In addition, Chl1 plays a crucial role in sister chromatid cohesion establishment. The recruitment of Chl1 to the replisome during replication is indispensable for sister chromatid cohesion) [He 2022]
Localisation in Schizosaccharomyces pombe: chromatin [Sabouri 2015]; Pfh1 is enriched at telomeres and rDNAG4 motifs during S phase. rDNA and telomeric G4 structures have different molecularities and are disrupted by mutations in the G-tracts [Wallgren 2016]; chromatin (distribution of Chl1 at double-strand DNA break (DSB) sites) [He 2022]; nucleus [He 2022]
Variants in Schizosaccharomyces pombe: K337A (K337A and the K337R alleles are unable to supply the essential function of Pfh1p) [Zhou 2002]; K337R (K337A and the K337R alleles are unable to supply the essential function of Pfh1p) [Zhou 2002]; K338A (an ATPase-inactive Pfh1 variant) [Wallgren 2016]; K388A (helicase dead variant) [McDonald 2014]; generation of an enzyme-deletion mutant strain. The chl1DELTA strain is less sensitive to DNA damaging agent. In the chl1DELTA strains, homologous recombination (HR) and nonhomologous end-joining (NHEJ) are compromised significantly around the cleavage site, and mutation of RNase H further reduces DNA repair efficiency via these two methods, suggesting that Chl1 promotes DNA damage repair (DDR) by hampering the accumulation of DNA:RNA hybrids at DSB sites. Following DSB induction, Chl1 deletion results in a decreased ratio of gene conversion (GC) (62.8%) compared with the wild-type (68.3%). In the absence of RNase H genes, the GC ratio is further reduced in a chl1DELTA background, which suggests that the elevated level of DNA:RNA structures in chl1D mutants suppresses HR efficiency. The plasmid rejoining ratio in the mutant chl1DELTA strain is markedly lower than that in the wild-type, and deletion of both RNase H1 and RNase H201 in the chl1DELTA strain further reduces NHEJ efficiency [He 2022]
Subunits in Schizosaccharomyces pombe: monomer (1 * 63000, SDS-PAGE) [Lee 1998]
Molecular weight in Schizosaccharomyces pombe: 63000 Da (1 * 63000, SDS-PAGE) [Lee 1998]; 65000 Da (gel filtration, glycerol gradient analysis) [Lee 1998]
pH optimum in Schizosaccharomyces pombe: 7.8 (assay at) [Lee 1998]; 7.6 (assay at) [Zhou 2002]; 8.5 (helicase and ATPase assay at) [Wallgren 2016]; 7.5 (assay at) [He 2022]
pH range in Schizosaccharomyces pombe: 6.5-8.9 (the enzyme functions efficiently over wide ranges of pH from 6.5 to 8.9) [Lee 1998]
Temperature optimum in Schizosaccharomyces pombe: 37 °C (assay at) [Lee 1998, Zhou 2002]; 30 °C (helicase and ATPase assay at) [Wallgren 2016]
Cloning in Schizosaccharomyces pombe: recombinant expression of His-FLAG-tagged enzyme in Escherichia coli strain Rosetta 2 (DE3) [Wallgren 2016]; recobinant expression of FLAG-tagged Chl1 driven by its natural promoter [He 2022]
Purification in Schizosaccharomyces pombe: recombinant His-FLAG-tagged enzyme from Escherichia coli strain Rosetta 2 (DE3) by affinity chromatography [Wallgren 2016]
Natural substrates and products in Drosophila melanogaster: ATP + H2O -> ADP + phosphate [Kaguni 2016, Ciesielski 2018]
Substrates and products in Drosophila melanogaster: ATP + H2O -> ADP + phosphate (Dhel I moves 5' to 3' on the DNA strand to which it is bound. Unwinding activity decreases with increasing length of the double-stranded region suggesting a distributive mode of action. ATP and dATP are the only nucleoside-5'-triphosphates that support the strand displacement reaction. Both have an optimal concentration range between 1 and 2 mM) [Th๖mmes 1995]; dATP + H2O -> dADP + phosphate (Dhel I moves 5' to 3' on the DNA strand to which it is bound. Unwinding activity decreases with increasing length of the double-stranded region suggesting a distributive mode of action. ATP and dATP are the only nucleoside-5'-triphosphates that support the strand displacement reaction. Both have an optimal concentration range between 1 and 2 mM) [Th๖mmes 1995]; 61-nucleotide DNA -> ? [Thoemmes 1996]; the helicase unwinds DNA 5' to 3'and has a preference for purine triphosphates as cofactors for the unwinding reaction (GTP/dGTP are better substrates than ATP/dATP. CTP/dCTP support the reaction at higher concentrations, while UTP and dTTP can hardly be utilised at all) [Thoemmes 1996]
Metals and ions in Drosophila melanogaster: Mg2+ (divalent cation required, optimum concentration: 0.5 mM) [Th๖mmes 1995]; Mg2+ (required) [Kaguni 2016, Ciesielski 2018]; Mg2+ (1 mM used in assay conditions) [Thoemmes 1996]
Activators (+) in Drosophila melanogaster: single-stranded DNA binding protein dRP-A (stimulates the activity on substrates with more than 300 nucleotides double-stranded region) [Th๖mmes 1995]; mitochondria1 single-stranded DNA-binding protein (the addition of Escherichia coli-like single-stranded DNA-binding proteins, in particular the mitochondria1 single-stranded DNA-binding protein, stimulates the unwinding activity of the helicase at least 10fold on substrates greater than 200 nucleotides) [Thoemmes 1996]
Inhibitors (-) in Drosophila melanogaster: ATP (substrate with optimal concentration range between 1 and 2 mM. At high concentrations inhibition of activity can be observed) [Th๖mmes 1995]; dATP (substrate with optimal concentration range between 1 and 2 mM. At high concentrations inhibition of activity can be observed) [Th๖mmes 1995]; NaCl (above 10 mM) [Th๖mmes 1995]; ssDNA (the ssDNA annealing activity opposes the dsDNA unwinding activity of mtDNA helicase in the absence of an SSB or a ssDNA trap, and only ssDNA but not dsDNA serves as a competitive inhibitor of annealing activity even though the helicase is shown to bind dsDNA) [Kaguni 2016]
Function in Drosophila melanogaster: malfunction (mutations in Drosophila melanogaster mtDNA helicase analogously to mutations found in human patients result in severe mtDNA depletion in S2 cells, whereas alanine-substitutions of the amino acids that are conserved in prokaryotic RPDs have no effect on mtDNA copy number) [Kaguni 2016]; structure comparisons of human, mouse, and Drosophila melanogaster enzymes, modular architecture, overview. Modeling of the C-terminal domain of Drosophila melanogaster mtDNA helicase also provides a structure that resembles the homologous domain of all the DNA helicases mentioned. Modelling of the RPD domain [Kaguni 2016]; physiological function (DNA helicases are essential components of the DNA replication, repair and recombination machinery across taxa. The replicative DNA helicases are members of the AAA+ family of ATPases and contain a conserved alpha-beta core structure domain that carries the conserved amino acid sequence motifs required for nucleotide hydrolysis. The ssDNA annealing activity might be involved in recombination-mediated replication, a mtDNA replication mechanism supported by physiological studies of mtDNA replication intermediates from human heart, or possibly in replication fork regression during DNA repair as has been described in prokaryotic and nuclear genomes) [Kaguni 2016]; malfunction (mtDNA helicase mutations are associated with structural rearrangements of the mitochondrial genome, elevation of mtDNA helicase levels increases the quantity of replication intermediates and alleviates pausing at the replication slow zones. A concomitant alteration in mtDNA copy number is not observed, but deletions specific to the segment of repeated elements in the immediate vicinity of the origin of replication, and an accumulation of species characteristic of replication fork stalling. Elevated levels of RNA that are retained in the replication intermediates are also found. Effects of elevated levels of the mtDNA helicase on the integrity and replication of the mitochondrial genome, overview) [Ciesielski 2018]; metabolism (pathological conditions impairing functions of mitochondria often lead to compensatory upregulation of the mitochondrial DNA (mtDNA) replisome machinery, and the replicative DNA helicase appears to be a key factor in regulating mtDNA copy number. Upregulation of mtDNA helicase promotes the process of mtDNA replication but also results in genome destabilization) [Ciesielski 2018]; physiological function (the enzyme is involved in the replication of the mitochondrial genome. Replication of mtDNA requires two key mitochondrial enzymes: DNA polymerase gamma (Pol gamma) and mtDNA helicase. Upregulation of mtDNA helicase promotes the process of mtDNA replication but also results in genome destabilization) [Ciesielski 2018]
Localisation in Drosophila melanogaster: mitochondrion [Kaguni 2016, Ciesielski 2018]
Source tissue in Drosophila melanogaster: embryo [Th๖mmes 1995, Thoemmes 1996]; SCHNEIDER-2 cell [Kaguni 2016, Ciesielski 2018]; S2 cell [Ciesielski 2018]
Variants in Drosophila melanogaster: A326T (site-directed mutagenesis) [Kaguni 2016]; A442P (site-directed mutagenesis, the catalytic mutant shows a lethal phenotype and and mtDNA depletion) [Kaguni 2016]; I334P (site-directed mutagenesis, the catalytic mutant shows a lethal phenotype and mtDNA depletion) [Kaguni 2016]; mtDNA helicase overexpression and knockdown, overexpression increases mtDNA copy number about 1.4fold while knockdown by RNA interference results in about 5fold decrease in mtDNA. Catalytic mutants analogous to A318 and D424 in the Walker A and B motifs in the helicase domain of T7 gp4, respectively, generate a dominant-negative, lethal phenotype resulting from a dramatic mtDNA depletion of 14-20fold. Mitochondrial transcript levels are reduced as a consequence of mtDNA depletion, but only after a 2fold decrease in mtDNA copy number is incurred. Overexpression of variants carrying analogous human-disease alleles in either the linker or C-terminal domain show differential effects. All are able to form hexamers in vivo, the I334P and A442P mutants (I367T and A475P in humans) show the lethal phenotype and mtDNA depletion found for the catalytic mutants, while A326T, R341Q, and W441C (A359T, R734Q, and W474C in humans) do not. Construction and evaluation of N-terminal domain-only variants of the Drosophila melanogaster homologue of human mtDNA helicase, the full-length NTD and its truncation variants in recombinant form are ssDNA-binding monomers [Kaguni 2016]; R341Q (site-directed mutagenesis) [Kaguni 2016]; W441C (site-directed mutagenesis) [Kaguni 2016]; overexpression of the enzyme in Schneider S2 cells, elevated levels of mtDNA helicase alleviate pausing of the replication fork and increase the abundance of replication intermediates. The substantial increase in the signal of RIs in the absence of mtDNA copy number changes suggests that overexpression of mtDNA helicase promotes increased initiation without complete replication of mtDNA molecules. Circular molecules bear deletions in mtDNA from helicase overexpressing cells, elevated levels of mtDNA helicase promote rearrangement of the A+T region, mechanism, overview [Ciesielski 2018]
Subunits in Drosophila melanogaster: monomer (1 * 120000, SDS-PAGE) [Thoemmes 1996]
Molecular weight in Drosophila melanogaster: 200000 Da (gel filtration, glycerol gradient centrifugation) [Th๖mmes 1995]; 120000 Da (gel filtration) [Thoemmes 1996]
pH optimum in Drosophila melanogaster: 8 (assay at) [Ciesielski 2018]
Temperature optimum in Drosophila melanogaster: 37 °C (assay at) [Ciesielski 2018]
Cloning in Drosophila melanogaster: gene Dmel_CG5924, sequence comparisons [Kaguni 2016]; overexpression of the helicase in Drosophila melanogaster Schneider S2 cells, the elevated enzyme levels induce structural rearrangements in the mitochondrial genome of Drosophila melanogaster [Ciesielski 2018]
Purification in Drosophila melanogaster: MonoQ column chromatography and MonoS column chromatography [Thoemmes 1996]
Natural substrates and products in Severe acute respiratory syndrome-related coronavirus: ATP + H2O -> ADP + phosphate [Tanner 2003]
Substrates and products in Severe acute respiratory syndrome-related coronavirus: ATP + H2O -> ADP + phosphate (the enzyme exhibited a preference for ATP, dATP, and dCTP over the other NTP/dNTP substrates) [Tanner 2003]; CTP + H2O -> CDP + phosphate [Tanner 2003]; dATP + H2O -> dADP + phosphate (the enzyme exhibited a preference for ATP, dATP, and dCTP over the other NTP/dNTP substrates) [Tanner 2003]; dCTP + H2O -> dCDP + phosphate (the enzyme exhibited a preference for ATP, dATP, and dCTP over the other NTP/dNTP substrates) [Tanner 2003]; dGTP + H2O -> dGDP + phosphate [Tanner 2003]; dUTP + H2O -> dUDP + phosphate [Tanner 2003]; GTP + H2O -> GDP + phosphate [Tanner 2003]; UTP + H2O -> UDP + phosphate [Tanner 2003]
Metals and ions in Severe acute respiratory syndrome-related coronavirus: Mg2+ (activity is dependent on) [Tanner 2003]; Mn2+ (can substitute for Mg2+, 40% of the efficiency with Mg2+ at 2.5 mM) [Tanner 2003]
Activators (+) in Severe acute respiratory syndrome-related coronavirus: homopolynucleotides (significantly stimulate the ATPase activity (15-25fold) with the exception of poly(G) and poly(dG), which are non-stimulatory. dT24 binds over 10 times more strongly than dA24) [Tanner 2003]
Inhibitors (-) in Severe acute respiratory syndrome-related coronavirus: EDTA [Tanner 2003]
KM in Severe acute respiratory syndrome-related coronavirus: 0.2 mM for GTP (pH 6.6, 25°C) [Tanner 2003]; 0.2 mM for dATP (pH 6.6, 25°C) [Tanner 2003]; 0.22 mM for dCTP (pH 6.6, 25°C) [Tanner 2003]; 0.33 mM for ATP (pH 6.6, 25°C) [Tanner 2003]; 0.35 mM for dGTP (pH 6.6, 25°C) [Tanner 2003]; 0.47 mM for CTP (pH 6.6, 25°C) [Tanner 2003]; 0.55 mM for UTP (pH 6.6, 25°C) [Tanner 2003]; 0.93 mM for dUTP (pH 6.6, 25°C) [Tanner 2003]
kcat in Severe acute respiratory syndrome-related coronavirus: 5.4 s-1 for GTP (pH 6.6, 25°C) [Tanner 2003]; 7.5 s-1 for dGTP (pH 6.6, 25°C) [Tanner 2003]; 10.5 s-1 for UTP (pH 6.6, 25°C) [Tanner 2003]; 13.9 s-1 for CTP (pH 6.6, 25°C) [Tanner 2003]; 14.3 s-1 for dCTP (pH 6.6, 25°C) [Tanner 2003]; 14.8 s-1 for dATP (pH 6.6, 25°C) [Tanner 2003]; 14.8 s-1 for dUTP (pH 6.6, 25°C) [Tanner 2003]; 19.1 s-1 for ATP (pH 6.6, 25°C) [Tanner 2003]
Subunits in Severe acute respiratory syndrome-related coronavirus: x * 70000, SDS-PAGE [Tanner 2003]
Molecular weight in Severe acute respiratory syndrome-related coronavirus: 70000 Da (x * 70000, SDS-PAGE) [Tanner 2003]
pH optimum in Severe acute respiratory syndrome-related coronavirus: 6.6 (assay at) [Tanner 2003]
Temperature optimum in Severe acute respiratory syndrome-related coronavirus: 25 °C (assay at) [Tanner 2003]

Enzyme: EC 5.6.2.3: DNA 5'-3' helicase.
Protein in Schizosaccharomyces pombe: studied in [Lee 1998, McDonald 2014]; pfh1 (Q9UUA2) [Zhou 2002, Sabouri 2015, Wallgren 2016]; chl1 (O14147) [He 2022]
Names used in Schizosaccharomyces pombe: DNA helicase II [Lee 1998]; 5' to 3' DNA helicase [Zhou 2002]; DNA helicase [Zhou 2002]; Pfh1p [Zhou 2002]; Pfh1 [Sabouri 2015, Wallgren 2016, McDonald 2014]; Pfh1 DNA helicase [Sabouri 2015]; Pif1 DNA helicase [Sabouri 2015]; Pif1 family helicase [Sabouri 2015]; PIF1 helicase [Sabouri 2015]; G4-binding helicase [Wallgren 2016]; ATP-dependent DNA helicase [He 2022]; CHL1 [He 2022]; ChlR1/DDX11 [He 2022]
Protein in Drosophila melanogaster: studied in [Th๖mmes 1995, Thoemmes 1996]; mtDNA-helicase (Q9VL76) [Kaguni 2016, Ciesielski 2018]
Names used in Drosophila melanogaster: dheI I [Th๖mmes 1995]; DNA helicase [Th๖mmes 1995]; Dmel_CG5924 [Kaguni 2016]; mitochondrial replicative DNA helicase [Kaguni 2016]; mtDNA helicase [Kaguni 2016, Ciesielski 2018]; replicative mtDNA helicase [Kaguni 2016]; replicative DNA helicase [Ciesielski 2018]; dhel 11 [Thoemmes 1996]
Protein in Severe acute respiratory syndrome-related coronavirus: rep (P0C6X7) (replicase polyprotein 1ab) [Tanner 2003]

References:
[Tanner 2003] Tanner, J.A.; Watt, R.M.; Chai, Y.B.; Lu, L.Y.; Lin, M.C.; Peiris, J.S.; Poon, L.L.; Kung, H.F.; Huang, J.D. The severe acute respiratory syndrome (SARS) coronavirus NTPase/helicase belongs to a distinct class of 5' to 3' viral helicases (2003), J. Biol. Chem., 278, 39578-39582.
[Lee 1998] Lee, C.; Seo, Y.S. Isolation and characterization of a processive DNA helicase from the fission yeast Schizosaccharomyces pombe that translocates in a 5'-to-3' direction (1998), Biochem. J., 334, 377-386.
[Zhou 2002] Zhou, J.Q.; Qi, H.; Schulz, V.P.; Mateyak, M.K.; Monson, E.K.; Zakian, V.A. Schizosaccharomyces pombe pfh1+ encodes an essential 5' to 3' DNA helicase that is a member of the PIF1 subfamily of DNA helicases (2002), Mol. Biol. Cell, 13, 2180-2191.
[Th๖mmes 1995] Th๖mmes, P.; Marton, R.F.; Cotterill, S. Purification and characterisation of a DNA helicase, dheI I, from Drosophila melanogaster embryos (1995), Nucleic Acids Res., 23, 4443-4450.
[Sabouri 2015] Sabouri, N.; Capra, J.; Zakian, V. The essential Schizosaccharomyces pombe Pfh1 DNA helicase promotes fork movement past G-quadruplex motifs to prevent DNA damage (2015), BMC Biol., 12, 101 .
[Kaguni 2016] Kaguni, L.S.; Oliveira, M.T. Structure, function and evolution of the animal mitochondrial replicative DNA helicase (2016), Crit. Rev. Biochem. Mol. Biol., 51, 53-64 .
[Wallgren 2016] Wallgren, M.; Mohammad, J.B.; Yan, K.P.; Pourbozorgi-Langroudi, P.; Ebrahimi, M.; Sabouri, N. G-rich telomeric and ribosomal DNA sequences from the fission yeast genome form stable G-quadruplex DNA structures in vitro and are unwound by the Pfh1 DNA helicase (2016), Nucleic Acids Res., 44, 6213-6231 .
[Ciesielski 2018] Ciesielski, G.L.; Nadalutti, C.A.; Oliveira, M.T.; Jacobs, H.T.; Griffith, J.D.; Kaguni, L.S. Structural rearrangements in the mitochondrial genome of Drosophila melanogaster induced by elevated levels of the replicative DNA helicase (2018), Nucleic Acids Res., 46, 3034-3046 .
[McDonald 2014] McDonald, K.; Sabouri, N.; Webb, C.; Zakian, V. The Pif1 family helicase Pfh1 facilitates telomere replication and has an RPA-dependent role during telomere lengthening (2014), DNA Repair, 24, 80-86 .
[Thoemmes 1996] Thoemmes, P.; Marton, R.F.; Cotterill, S. Isolation and characterisation of dhel II, a DNA helicase from Drosophila melanogaster embryos stimulated by Escherichia coli-type single-stranded-DNA-binding proteins (1996), Eur. J. Biochem., 235, 152-158 .
[He 2022] He, D.; Du, Z.; Xu, H.; Bao, X. Chl1, an ATP-dependent DNA helicase, inhibits DNA RNA hybrids formation at DSB sites to maintain genome stability in S. pombe (2022), Int. J. Mol. Sci., 23, 6631.